Reaction: Phosphoprotein (MNXM3278) + ADP (MNXM40333) = ATP (MNXM3) + Protein (MNXM733324)
Not balanced or not checked.
Compounds:
- Phosphoprotein (MNXM3278; keggC:C00562)
- ADP (MNXM40333; chebi:456216), C10H12N5O10P2, charge -3, SMILES NC1=NC=NC2=C1N=CN2[C@@H]1O[C@H](COP(=O)([O-])OP(=O)([O-])[O-])[C@@H](O)[C@H]1O
- ATP (MNXM3; chebi:30616), C10H12N5O13P3, charge -4, SMILES NC1=NC=NC2=C1N=CN2[C@@H]1O[C@H](COP(=O)([O-])OP(=O)([O-])OP(=O)([O-])[O-])[C@@H](O)[C@H]1O
- Protein (MNXM733324; seedM:cpd11463)

The same reaction in each source database:
- ModelSEED: ATP + Protein = ADP + Phosphoprotein

Names: ATP:protein phosphotransferase; ATP:protein phosphotransferase (Ca2+/calmodulin-dependent); R00162; non-specific serine/threonine protein kinase; IkappaB kinase; cAMP-dependent protein kinase; cGMP-dependent protein kinase; protein kinase C; calcium/calmodulin-dependent protein kinase; polo kinase; cyclin-dependent kinase; mitogen-activated protein kinase; mitogen-activated protein kinase kinase kinase; receptor protein serine/threonine kinase; Fas-activated serine/threonine kinase; [Goodpasture-antigen-binding protein] kinase; dual-specificity kinase; mitogen-activated protein kinase kinase
EC numbers: 2.7.11.1 (non-specific serine/threonine protein kinase); 2.7.11.10 (IkappaB kinase); 2.7.11.11 (cAMP-dependent protein kinase); 2.7.11.12 (cGMP-dependent protein kinase); 2.7.11.13 (protein kinase C); 2.7.11.17 (calcium/calmodulin-dependent protein kinase); 2.7.11.21 (polo kinase); 2.7.11.22 (cyclin-dependent kinase); 2.7.11.24 (mitogen-activated protein kinase); 2.7.11.25 (mitogen-activated protein kinase kinase kinase); 2.7.11.30 (receptor protein serine/threonine kinase); 2.7.11.8 (Fas-activated serine/threonine kinase); 2.7.11.9 ([Goodpasture-antigen-binding protein] kinase); 2.7.12.1 (dual-specificity kinase); 2.7.12.2 (mitogen-activated protein kinase kinase)
Source identifiers: ModelSEED rxn05781
MetaNetX MNXR146866
